Model of global metabolic changes in the Chga knockout mouse
Global metabolic consequences of the chromogranin A-null model of hypertension: transcriptomic detection, pathway identification, and experimental verification. Ryan S. Friese, et al. Physiol Genomics. 2010 Feb;40(3):195-207. PMC2825767, F8

Model of global metabolic changes in the Chga knockout mouse. An integrated model to explain how ablation of the Chga gene in the mouse leads to global metabolic changes and dissociation of metabolic syndrome phenotypes is presented. The loss of Chga protein also causes a loss of its bioactive peptides—catestatin and pancreastatin are shown here. Catestatin and pancreastatin are likely to have both genomic (through the PAINT-identified transcriptional networks) and nongenomic effects on metabolism. The effects of lack of catestatin on adrenal catecholamine release, plasma catecholamine levels, and blood pressure were previously demonstrated by Mahapatra et al. ().
